# methyltransferase PilK type 4 fimbrial biogenesis protein PilK (pilK, PA0412)

Organism: Pseudomonas aeruginosa PAO1
Location: Cytoplasmic
Specific function: S-adenosylmethionine-dependent methyltransferase activity